H2AC17 (Homo sapiens): relations recorded in Comparative Toxicogenomics Database
Pathway Commons computed the links between genes from records about chemicals. Many just mean that two genes share a chemical or a treatment in the cited papers.

H2AC17 has its expression controlled by NOG [PMID 27188386]; PIK3CA [PMID 20453058].
H2AC17 is affected by 2,3,7,8-tetrachlorodibenzodioxine [PMID 17101203]; 3,3',5-triiodo-L-thyronine [PMID 23397585]; Arsenic Trioxide [PMID 15894607]; Lactic Acid [PMID 30851411]; N(alpha)-methyl-L-tryptophan [PMID 31054353]; all-trans-retinoic acid [PMID 15894607]; amiodarone [PMID 19774075]; benzo[a]pyrene [PMID 27901495]; benzo[a]pyrene diol epoxide I [PMID 20382639]; berberine [PMID 27311644]; bisphenol A [PMID 31715268]; cannabidiol [PMID 33244087]; chromium(6+) [PMID 30690063]; cisplatin [PMID 27392435]; copper(II) oxide [PMID 22077320]; dimethyl sulfoxide [PMID 24834073]; dorsomorphin [PMID 27188386]; doxorubicin [PMID 29803840]; ethyl methanesulfonate [PMID 23649840]; formaldehyde [PMID 20655997, 23649840]; lithium chloride [PMID 15711924]; methyl methanesulfonate [PMID 23649840]; methylisothiazolinone [PMID 31629900]; methylmercury chloride [PMID 28001369]; propanal [PMID 26079696].
H2AC17 is affected by silicon dioxide [PMID 25895662]; valproic acid [PMID 27188386, 28001369, 29154799]; versicolorin A [PMID 32106047].